prephenate dehydrogenase
Rhea reaction RHEA:13869

Enzyme classification: EC 1.3.1.12, prephenate dehydrogenase
Equation: prephenate + NAD(+) = 3-(4-hydroxyphenyl)pyruvate + CO2 + NADH
Left side:
- prephenate [(1s,4s)-prephenate(2−)]: CHEBI:29934; formula C10H8O6, charge -2; SMILES O=C([O-])C(=O)C[C@]1(C(=O)[O-])C=C[C@@H](O)C=C1
- NAD(+) [NAD(1−)]: CHEBI:57540; formula C21H26N7O14P2, charge -1; SMILES NC(=O)c1ccc[n+]([C@@H]2O[C@H](COP(=O)([O-])OP(=O)([O-])OC[C@H]3O[C@@H](n4cnc5c(N)ncnc54)[C@H](O)[C@@H]3O)[C@@H](O)[C@H]2O)c1
Right side:
- 3-(4-hydroxyphenyl)pyruvate: CHEBI:36242; formula C9H7O4, charge -1; SMILES O=C([O-])C(=O)Cc1ccc(O)cc1
- CO2 [carbon dioxide]: CHEBI:16526; formula CO2, charge 0; SMILES O=C=O
- NADH [NADH(2−)]: CHEBI:57945; formula C21H27N7O14P2, charge -2; SMILES NC(=O)C1=CN([C@@H]2O[C@H](COP(=O)([O-])OP(=O)([O-])OC[C@H]3O[C@@H](n4cnc5c(N)ncnc54)[C@H](O)[C@@H]3O)[C@@H](O)[C@H]2O)C=CC1
Reaction SMILES (left to right): [H][C@]1(O)C=C[C@@](CC(=O)C(=O)[O-])(C(=O)[O-])C=C1.NC(=O)C1=CC=C[N+]([C@@H]2O[C@H](COP(=O)([O-])OP(=O)([O-])OC[C@H]3O[C@@H](N4C=NC5=C4N=CN=C5N)[C@H](O)[C@@H]3O)[C@@H](O)[C@H]2O)=C1>>O=C([O-])C(=O)CC1=CC=C(O)C=C1.O=C=O.NC(=O)C1=CN([C@@H]2O[C@H](COP(=O)([O-])OP(=O)([O-])OC[C@H]3O[C@@H](N4C=NC5=C4N=CN=C5N)[C@H](O)[C@@H]3O)[C@@H](O)[C@H]2O)C=CC1
Status: approved, chemically balanced.
Gene Ontology function: GO:0008977 prephenate dehydrogenase (NAD+) activity
Cross-references: EcoCyc PREPHENATEDEHYDROG-RXN; MetaCyc PREPHENATEDEHYDROG-RXN; KEGG R01728

Enzymes curated in Swiss-Prot (23 proteins, 23 organisms):
- Mycobacterium tuberculosis (strain ATCC 25618 / H37Rv): tyrA, Prephenate dehydrogenase (O69721; experimental; PMID:16889979)
- Zymomonas mobilis subsp. mobilis (strain ATCC 31821 / ZM4 / CP4): tyrC, Cyclohexadienyl dehydrogenase (Q04983; experimental; PMID:7916685)
- Bacillus subtilis (strain 168): tyrA, Prephenate dehydrogenase (P20692)
- Enterobacter agglomerans (Erwinia herbicola) (Pantoea agglomerans): tyrA, T-protein (Q02287)
- Escherichia coli (strain K12): tyrA, T-protein (P07023)
- Haemophilus influenzae (strain ATCC 51907 / DSM 11121 / KW20 / Rd): tyrA, T-protein (P43902)
- Lactococcus lactis subsp. cremoris (strain MG1363): tyrA, Prephenate dehydrogenase (P43901)
- Lactococcus lactis subsp. lactis (strain IL1403) (Streptococcus lactis): tyrA, Prephenate dehydrogenase (Q9CET9)
- Shewanella oneidensis (strain ATCC 700550 / JCM 31522 / CIP 106686 / LMG 19005 / NCIMB 14063 / MR-1): tyrA, T-protein (Q8EH68)
- Staphylococcus aureus (strain COL): tyrA, Prephenate dehydrogenase (Q5HG54)
- Staphylococcus aureus (strain MRSA252): tyrA, Prephenate dehydrogenase (Q6GH39)
- Staphylococcus aureus (strain MSSA476): tyrA, Prephenate dehydrogenase (Q6G9J4)
- Staphylococcus aureus (strain MW2): tyrA, Prephenate dehydrogenase (Q8NWU6)
- Staphylococcus aureus (strain Mu50 / ATCC 700699): tyrA, Prephenate dehydrogenase (Q99UB6)
- Staphylococcus aureus (strain N315): tyrA, Prephenate dehydrogenase (Q7A5R7)
- Staphylococcus aureus (strain NCTC 8325 / PS 47): tyrA, Prephenate dehydrogenase (Q2FYS1)
- Staphylococcus aureus (strain USA300): tyrA, Prephenate dehydrogenase (Q2FH71)
- Staphylococcus aureus (strain bovine RF122 / ET3-1): tyrA, Prephenate dehydrogenase (Q2YXV4)
- Staphylococcus epidermidis (strain ATCC 12228 / FDA PCI 1200): tyrA, Prephenate dehydrogenase (Q8CPB5)
- Staphylococcus epidermidis (strain ATCC 35984 / DSM 28319 / BCRC 17069 / CCUG 31568 / BM 3577 / RP62A): tyrA, Prephenate dehydrogenase (Q5HPH6)
- Staphylococcus haemolyticus (strain JCSC1435): tyrA, Prephenate dehydrogenase (Q4L672)
- Staphylococcus saprophyticus subsp. saprophyticus (strain ATCC 15305 / DSM 20229 / NCIMB 8711 / NCTC 7292 / S-41): tyrA, Prephenate dehydrogenase (Q49XG5)
- Streptomyces niveus (Streptomyces spheroides): novF, Probable prephenate dehydrogenase NovF (Q9L9G2)

Literature: PMID:5456988
